# References for The 4 TMS PF05225 (PF0225) Family (TC 9.B.199)

Attwood, M.M., A. Krishnan, V. Pivotti, S. Yazdi, M.S. Almén, and H.B. Schiöth. (2016). Topology based identification and comprehensive classification of four-transmembrane helix containing proteins (4TMs) in the human genome. BMC Genomics 17: 268.
Isono, E. and K. Kalinowska. (2017). ESCRT-dependent degradation of ubiquitylated plasma membrane proteins in plants. Curr. Opin. Plant Biol. 40: 49-55. [Epub: Ahead of Print]
Künzl, F., S. Früholz, F. Fäßler, B. Li, and P. Pimpl. (2016). Receptor-mediated sorting of soluble vacuolar proteins ends at the trans-Golgi network/early endosome. Nat Plants 2: 16017.
Schluter, C., K.K. Lam, J. Brumm, B.W. Wu, M. Saunders, T.H. Stevens, J. Bryan, and E. Conibear. (2008). Global analysis of yeast endosomal transport identifies the vps55/68 sorting complex. Mol. Biol. Cell 19: 1282-1294.